AIFM3: innate immunity interactions
Curated in InnateDB. Organism: Homo sapiens.

- APP physically associates with AIFM3 (physical association). protein array, PMID 21832049